Organism: Homo sapiens
Source: CORUM
Cell line: retina
Purification: two hybrid; pull down
Reference: PMID 22863007

Subunits (2):
- CEP164 (centrosomal protein 164): Centrosomal protein of 164 kDa
- TTBK2 (tau tubulin kinase 2): Tau-tubulin kinase 2

Complex: CEP164-TTBK2 complex
Functions: centriole; DNA damage response; cilium assembly
